Left side:
- ATP [ATP(4−)]: CHEBI:30616; formula C10H12N5O13P3, charge -4; SMILES Nc1ncnc2c1ncn2[C@@H]1O[C@H](COP(=O)([O-])OP(=O)([O-])OP(=O)([O-])[O-])[C@@H](O)[C@H]1O
- 2 x H2O [water]: CHEBI:15377; formula H2O, charge 0; SMILES O
Right side:
- AMP [adenosine 5'-monophosphate(2−)]: CHEBI:456215; formula C10H12N5O7P, charge -2; SMILES Nc1ncnc2c1ncn2[C@@H]1O[C@H](COP(=O)([O-])[O-])[C@@H](O)[C@H]1O
- 2 x phosphate [hydrogenphosphate]: CHEBI:43474; formula HO4P, charge -2; SMILES O=P([O-])([O-])O
- 2 x H(+) [hydron]: CHEBI:15378; formula H, charge 1; SMILES [H+]
Reaction SMILES (left to right): NC1=NC=NC2=C1N=CN2[C@@H]1O[C@H](COP(=O)([O-])OP(=O)([O-])OP(=O)([O-])[O-])[C@@H](O)[C@H]1O.[H]O[H].[H]O[H]>>NC1=NC=NC2=C1N=CN2[C@@H]1O[C@H](COP(=O)([O-])[O-])[C@@H](O)[C@H]1O.O=P([O-])([O-])O.O=P([O-])([O-])O.[H+].[H+]
Status: approved, chemically balanced.

Enzymes curated in Swiss-Prot (16 proteins, 6 organisms):
- Gallus gallus (Chicken): ENTPD8, Ectonucleoside triphosphate diphosphohydrolase 8 (O93295; physiological direction left-to-right; experimental; PMID:11985621, PMID:16101300); ENTPD2, Ectonucleoside triphosphate diphosphohydrolase 2 (P79784; physiological direction left-to-right; by similarity)
- Homo sapiens (Human): ENTPD3, Ectonucleoside triphosphate diphosphohydrolase 3 (O75355; physiological direction left-to-right; experimental; PMID:10231536, PMID:11300774, PMID:15966724, PMID:9675246); ENTPD1, Ectonucleoside triphosphate diphosphohydrolase 1 (P49961; physiological direction left-to-right; experimental; PMID:8529670, PMID:8626624, PMID:8955160, PMID:8996251, PMID:10636909); ENTPD8, Ectonucleoside triphosphate diphosphohydrolase 8 (Q5MY95; physiological direction left-to-right; experimental; PMID:16752921, PMID:17095758); ENTPD2, Ectonucleoside triphosphate diphosphohydrolase 2 (Q9Y5L3; physiological direction left-to-right; experimental; PMID:10510450, PMID:12888562, PMID:16101300, PMID:18404504)
- Mus musculus (Mouse): Entpd2, Ectonucleoside triphosphate diphosphohydrolase 2 (O55026; physiological direction left-to-right; experimental; PMID:18404504, PMID:9624117); Entpd1, Ectonucleoside triphosphate diphosphohydrolase 1 (P55772; physiological direction left-to-right; by similarity); Entpd3, Ectonucleoside triphosphate diphosphohydrolase 3 (Q8BFW6; physiological direction left-to-right; experimental; PMID:15130768); Entpd8, Ectonucleoside triphosphate diphosphohydrolase 8 (Q8K0L2; physiological direction left-to-right; experimental; PMID:15122917)
- Rattus norvegicus (Rat): Entpd2, Ectonucleoside triphosphate diphosphohydrolase 2 (O35795; physiological direction left-to-right; experimental; PMID:10231370, PMID:11229804, PMID:15362980, PMID:23830739, PMID:9364474); Entpd1, Ectonucleoside triphosphate diphosphohydrolase 1 (P97687; physiological direction left-to-right; experimental; PMID:22100451, PMID:9221928, PMID:9364474); Entpd8, Ectonucleoside triphosphate diphosphohydrolase 8 (Q5DRK1; physiological direction left-to-right; experimental; PMID:17095758)
- Sus scrofa (Pig): ENTPD1, Ectonucleoside triphosphate diphosphohydrolase 1 (Q9MYU4; physiological direction left-to-right; experimental; PMID:10866813)
- Bos taurus (Bovine): ENTPD8, Ectonucleoside triphosphate diphosphohydrolase 8 (A0JND9; physiological direction left-to-right; by similarity); ENTPD1, Ectonucleoside triphosphate diphosphohydrolase 1 (O18956; physiological direction left-to-right; by similarity)

Literature: PMID:15576788, PMID:8529670

These participants make up RHEA:20988: ATP + 2 H2O = AMP + 2 phosphate + 2 H(+)
Gene Ontology function: GO:0004050 apyrase activity
Cross-references: MetaCyc APYRASE-RXN; KEGG R00085
Comment: Multi-step reaction: RHEA:13065 and RHEA:61436.
Specific form of: a ribonucleoside 5'-triphosphate + 2 H2O = a ribonucleoside 5'-phosphate + 2 phosphate + 2 H(+) (RHEA:36795)
